menaquinol-4 biosynthesis I (MetaCyc pathway; reactions matched in BKMS-react)

- demethylmenaquinone methyltransferase (EC 2.1.1.163) [Escherichia coli K-12 ubiE; Bacillus subtilis subsp. subtilis str. 168 menG]: S-adenosyl-L-methionine + demethylmenaquinol-4 = menaquinol-4 + S-adenosyl-L-homocysteine + H+
   note: natural substrates
   ids: MetaCyc RXN-19667
Gene names in square brackets are Swiss-Prot proteins with that EC number.